# RGS7
Type: protein
Organism: Homo sapiens
Identifier: P49802
Protein name: Regulator of G protein signaling 7

Curated causal relations that act on it:
PRKCA (Protein kinase C alpha type) down-regulates the activity of RGS7 by phosphorylation.
  Evidence (PMID 12077120; in vitro): TNF-α rapidly increases the concentration of functionally active RGS7 protein through two mechanisms. TNF-induced dephosphorylation of serine 434 liberates RGS7 from 14-3-3 binding and inhibition. , PKC α catalyzes the incorporation of phosphate into a truncation of RGS7 fused to maltose-binding protein (MBP.RGS7315–469).